Type: protein
Organism: Homo sapiens

Targets:
[this protein] down-regulates the activity of LPL (indirect). PMID 12679477
[this protein] up-regulates PRLR by binding. PMID 10585417
[this protein] increases the expression of KRT14 by transcriptional regulation (indirect). PMID 20103718
[this protein] increases the expression of KRT15 by transcriptional regulation (indirect). PMID 20103718
[this protein] increases the expression of KRT19 by transcriptional regulation (indirect). PMID 20103718
[this protein] increases the expression of KRT5 by transcriptional regulation (indirect). PMID 20103718

Regulator: PRL
Identifier: P01236
Protein name: Prolactin